Trem2: innate immunity interactions
Curated in InnateDB. Organism: Mus musculus.

Trem2 interacts with Irf8 (physical association; Trem2 dna). chromatin immunoprecipitation array, macrophage, ascites, PMID 21731497